Possible Homo sapiens genes, matched automatically to the figure's text: RELA, TNF, CCL2

Caption: Key mechanisms of TWEAK–Fn14 signaling in stroke pathogenesis. Cerebral ischemia activates TWEAK–Fn14 signaling, promoting neuronal apoptosis, neuroinflammation, and oxidative stress. Microglial activation triggers the NF-κB pathway, upregulating proinflammatory mediators (e.g., IL-1β, IL-6, CCL2, MMP-9) and downregulating protective proteins (Klotho, PGC-1α). Increased ROS in the penumbra exacerbates oxidative stress, disrupting the blood–brain barrier (BBB) and inducing cerebral edema. In the ischemic core, necrosis releases DAMPs, recruiting NK cells that secrete IFN-γ and TNF-α. These cytokines enhance caspase activation (caspases 1, 3, 8, 9), cytochrome C release, and apoptotic vesicle formation, perpetuating inflammation and apoptosis and worsening neurological injury
Paper: TWEAK-Fn14: a promising target for cardio-cerebrovascular diseases and brain-heart syndrome. Qinglin Fei, et al. Front Immunol. 2026 Apr 01;16(NA). PMC13079164, F4
Pathway figure: Key mechanisms of TWEAK–Fn14 signaling in stroke pathogenesis
